Organism: Shewanella baltica (strain OS155 / ATCC BAA-1091)

Sub-pathway: L-isoleucine from 2-oxobutanoate
Step 3 of 4: Dihydroxy-acid dehydratase, gene ilvD (Sbal_4029), UniProt A3D9T2, EC 4.2.1.9
  (2R)-2,3-dihydroxy-3-methylbutanoate => 3-methyl-2-oxobutanoate + H2O [RHEA:24809]
  (2R,3R)-2,3-dihydroxy-3-methylpentanoate => (S)-3-methyl-2-oxopentanoate + H2O [RHEA:27694]
  Cofactors: [2Fe-2S] cluster, Mg(2+)
  Function: Functions in the biosynthesis of branched-chain amino acids. Catalyzes the dehydration of (2R,3R)-2,3-dihydroxy-3-methylpentanoate (2,3-dihydroxy-3-methylvalerate) into 2-oxo-3-methylpentanoate (2-oxo-3-methylvalerate) and of (2R)-2,3-dihydroxy-3-methylbutanoate (2,3-dihydroxyisovalerate) into 2-oxo-3-methylbutanoate (2-oxoisovalerate), the penultimate precursor to L-isoleucine and L-valine, respectively.
  Evidence for the pathway: by sequence model

Pathway: L-isoleucine biosynthesis (amino-acid biosynthesis) in Shewanella baltica (strain OS155 / ATCC BAA-1091).
